1H-3-benzazepin-7-ol, 8-bromo-2,3,4,5-tetrahydro-3-methyl-5-phenyl-
Mus musculus, Comparative Toxicogenomics Database, MeSH C044846

Effects on cell and tissue processes:
- [1H-3-benzazepin-7-ol, 8-bromo-2,3,4,5-tetrahydro-3-methyl-5-phenyl- co-treated with Dopamine] inhibits the reaction [Methylmercury Compounds results in increased cell death], in Cerebral Cortex, Neurons, Cells, Cultured (PMID 30075218)
